7-cyano-7-deazaguanine biosynthesis in Rhodopseudomonas palustris (strain BisB18)

Class: Purine metabolism

Member: 7-cyano-7-deazaguanine synthase, gene queC (RPC_2751), UniProt Q213Y7, EC 6.3.4.20
  7-carboxy-7-carbaguanine + NH4(+) + 2 ATP => 7-cyano-7-carbaguanine + 2 AMP + 2 diphosphate + 2 H(+) [RHEA:27982]
  7-carboxy-7-carbaguanine + ATP + H(+) => 7-carboxyadenylyl-7-carbaguanine + diphosphate [RHEA:85175]
  7-carboxyadenylyl-7-carbaguanine + NH4(+) => 7-amido-7-carbaguanine + AMP + 2 H(+) [RHEA:85179]
  7-amido-7-carbaguanine + ATP => 7-iminomethyladenylyl-7-carbaguanine + diphosphate [RHEA:85183]
  7-iminomethyladenylyl-7-carbaguanine => 7-cyano-7-carbaguanine + AMP + H(+) [RHEA:85187]
  Cofactors: Zn(2+)
  Function: Catalyzes the ATP-dependent conversion of 7-carboxy-7-deazaguanine (CDG) to 7-cyano-7-deazaguanine (preQ(0)).
  Evidence for the pathway: by sequence model
